Caption: (A) When Wnt signaling is “turned off”, cytoplasmic β-catenin is degraded by the Axin complex consisting of APC, GSK3 and CKIα. Within this complex, CKIα and GSK3 phosphorylate β-catenin, phosphorylated β-catenin is recognized by β-Trcp and degraded via the ubiquitination-proteasome pathway. Wnt protein can be inhibited by sFRPs, and LRP5/6 can be inhibited by DKK1. (B) When Wnt signaling is “turned on”, Wnt protein binds its receptor Frizzled and co-receptor LRP5/6 and stimulates LRP5/6 phosphorylation with the help of Dishevelled. Phosphorylated LRP5/6 recruits Axin to the membrane and disrupts the Axin complex. β-catenin accumulates in the cytoplasm and enters nucleus, where it binds TCF/LEF and co-activators, such as pygopus, legless and CBP/p300, and activates gene expression.
Paper: Wnt signaling: the good and the bad. Xi Chen, et al. Acta Biochim Biophys Sin (Shanghai). ;40(7):577-594. PMC2532600, F2
Pathway figure: Wnt signaling: the good and the bad
